ENTPD5 (Homo sapiens): relations recorded in Recon X
Pathway Commons derived these pairs by rule from the database's reactions. Any PMIDs belong to those reactions, and may not test the pair.

ENTPD5 catalyses a step that follows the step catalysed by SLC5A1 [PMID 2490366, 8063771, 8955160, 9676430, 11024018, 11034615 and 1 more].
ENTPD5 catalyses a step that precedes the step catalysed by NT5C [PMID 692402, 6778226, 8955160, 9676430]; NT5C2 [PMID 692402, 6778226, 8955160, 9676430]; NT5C3A [PMID 692402, 6778226, 8955160, 9676430]; NT5M [PMID 692402, 6778226, 8955160, 9676430]; RBAK [PMID 692402, 6778226, 8955160, 9676430]; RDH14 [PMID 692402, 6778226, 8955160, 9676430].
ENTPD5 controls consumption of ADP [PMID 8955160, 9676430]; ATP(4-) [PMID 8955160, 9676430]; water [PMID 8955160, 9676430].
ENTPD5 controls production of adenosine 5'-monophosphate [PMID 8955160, 9676430].